3,4-dihydroxymandelonitrile β-D-glucose biosynthesis

Organisms with evidence: not recorded in this copy
Source: MetaCyc

Identifier: PWY-7095
Synonyms: 3,4-dihydroxymandelonitrile β-D-glucose biosynthesis
Pathway class: Cyanogenic Glucoside Biosynthesis
Expected taxonomic range: Spermatophyta
Expected taxonomic range: Spermatophyta

Steps:
1. UDP-α-D-glucose + (R)-3,4-dihydroxymandelonitrile => (R)-3,4-dihydroxymandelonitrile β-D-glucoside + UDP + H+ (EC 2.4.1.178; RXN-13598)
   enzyme: UDPG: 3,4-dihydroxymandelonitrile glucosyltransferase, gene not recorded
